A biosynthetic gene cluster
Organism: Kitasatospora azatica KCTC 9699 (NCBI taxon 1449346)
Biosynthetic class: NRPS, Type I
Locus: NZ_JQMO01000003.1, positions 5172055-5199249. Evidence linking the locus to the compound: Heterologous expression
Annotation: completeness unknown, quality questionable.

Genes, in cluster order
- BR98_RS33590 (WP_157538041.1): MFS transporter. predicted role: transport
- BR98_RS33595 (WP_157538043.1): thiamine pyrophosphate-dependent dehydrogenase E1 component subunit alpha. predicted role: biosynthetic, additional; domains TPP_enzyme_C, DXP_synthase_N
- BR98_RS33600 (WP_232247812.1): alpha-ketoacid dehydrogenase subunit beta. predicted role: biosynthetic, additional; EC 1.2.4.-
- BR98_RS33605 (WP_035850920.1): glucose 1-dehydrogenase. predicted role: biosynthetic, additional; domain order PKS_KR; EC 1.1.1.47
- BR98_RS33610 (WP_035850922.1): alpha/beta hydrolase. predicted role: biosynthetic, additional
- BR98_RS33615 (WP_157538045.1): hypothetical protein
- BR98_RS33620 (WP_035850923.1): hypothetical protein
- BR98_RS33625 (WP_051970762.1): SDR family oxidoreductase. predicted role: biosynthetic, additional; domain order PKS_KR; EC 1.-.-.-
- BR98_RS33630 (WP_035850924.1): hypothetical protein
- BR98_RS33635 (WP_035850926.1): carbon-nitrogen family hydrolase. predicted role: biosynthetic, additional
- BR98_RS33640 (WP_198042327.1): alpha/beta hydrolase. predicted role: biosynthetic, additional
- BR98_RS33645 (WP_035850928.1): phosphopantetheine-binding protein. predicted role: biosynthetic, additional; domain order PCP
- BR98_RS33650 (WP_035850930.1): AMP-binding protein. predicted role: biosynthetic, additional; domain order AMP-binding
- BR98_RS33655 (WP_035850933.1): MFS transporter. predicted role: transport
- BR98_RS33660 (WP_232247814.1): ATP-grasp domain-containing protein. predicted role: biosynthetic, additional; domains ATP-grasp_3, Dala_Dala_lig_C
- BR98_RS33665 (WP_035850945.1): PLP-dependent aminotransferase family protein. predicted role: biosynthetic, additional; domain order Aminotran_1_2
- BR98_RS33670 (WP_035850947.1): ATP-grasp domain-containing protein
- BR98_RS33675 (WP_035850950.1): MFS transporter. predicted role: transport
- BR98_RS33680 (WP_051970766.1): nitric oxide synthase oxygenase
- BR98_RS33685 (WP_035850953.1): FAD/NAD(P)-binding protein

References: PMID 33624374, doi:10.1002/anie.202100462, doi:10.1038/ja.2008.83, doi:10.7164/antibiotics.26.181

This cluster makes alazopeptin (MIBiG BGC0002536).

Compounds
- alazopeptin: SMILES C=CCNC(CCC(=O)C=[N+]=[N-])C(=O)NC(CCC(=O)C=[N+]=[N-])C(=O)O; bioactivity: antiprotozoal at 0.51 µg/mL, cytotoxic at 9.1 µg/mL, anti-Gram-positive at 0.7 µg/mL, antitumor; database ids npatlas:NPA033438